Type: small molecule
Organism: Homo sapiens

Targets:
[this small molecule] up-regulates the quantity of 3-oxolauroyl-CoA (small molecule) as its precursor. PMID 16176262

Regulator: (S)-3-hydroxylauroyl-CoA
Identifier: CHEBI:27668